Automatic matches of the figure's words to Homo sapiens gene names (unchecked): MVK, ID2, IDI2, RB1

Caption: Panax japonicus saponins biosynthesis pathway and gene expression level with different growth years. AACT, acetyl-CoA acetyltransferase; HMGS, hydroxymethylglutaryl-CoA synthase; HMGR, hydroxymethylglutaryl-CoA reductase; MVK, mevalonate kinase; PMK, phosphomevalonate kinase; MVD, mevalonate-5-diphosphate decarboxylase; DXS, 1-deoxy-D-xylulose-5-phosphate synthase; DXR, 1-deoxy-D-xylulose-5-phosphate reductoisomerase; MCT, 4-cytidine diphosphate-methyl-D-erythritol synthase; CMK, 4-diphosphocytidyl-2-C-methyl-D-erythritol kinase; MCS, 2-C-methyl-D-erythritol-2,4-cyclodiphosphate synthase; HDS, (E)-4-hydroxy-3-methylbut-2-enyl-diphosphate synthase; HDR, 4-hydroxy-3-methylbut-2-enyl-diphosphate reductase; IDI, isopentenyl-diphosphate delta-isomerase; SS, squalene synthase; SQE, squalene epoxidases; β-AS, β-amyrin synthases; DDS, dammarenediol-II synthase
Paper: Chemical composition and transcriptomic analysis revealed the dynamic changes of saponins during the growth of Panax japonicus var. major. Yidan Peng, et al. AoB Plants. 2025 Aug;17(4). PMC12282125, F9
Pathway figure: Panax japonicus saponins biosynthesis pathway and gene expression level with different growth years
